MetaCyc pathway: 4-nitrotoluene degradation II

11 reactions in ModelSEED biochemistry, ordered through shared intermediates.

1. rxn03610 | R05298 | Pyruvate + Propanal <=> 4-Hydroxy-2-oxohexanoate | EC 4.1.3.-, 4.1.3.39, 4.1.3.43; dG'0 -2.7 +/- 0.3 kcal/mol (eQuilibrator)
2. rxn48342 | unnamed reaction | 4-Hydroxy-2-oxohexanoate + Acceptor <=> 2-oxo-4-hydroxyhexanoate + Donor-H2
3. rxn25189 | RXN-8842.c | H2O + 2-oxo-4-hexenoate <=> 2 H+ + 2-oxo-4-hydroxyhexanoate | dG'0 -3.9 +/- 0.5 kcal/mol (eQuilibrator)
4. rxn25175 | RXN-8828.c | 4 H+ + 4-Nitrotoluene => H2O + 4-hydroxylaminotoluene
5. rxn25176 | RXN-8829.c | 4-hydroxylaminotoluene <=> 2-amino-5-methylphenol
6. rxn25179 | RXN-8832.c | O2 + 2-amino-5-methylphenol => 2-amino-5-methyl-muconate semialdehyde | EC 1.13.11.74
7. rxn25178 | RXN-8831.c | H2O + NAD + 2-amino-5-methyl-muconate semialdehyde => NADH + 2 H+ + 2-amino-5-methyl-muconate | dG'0 -8.5 +/- 0.4 kcal/mol (eQuilibrator)
8. rxn25187 | RXN-8840.c | H2O + 2-amino-5-methyl-muconate => NH3 + 2-Oxo-5-methyl-cis-muconate
9. rxn25188 | RXN-8841.c | H+ + 2-Oxo-5-methyl-cis-muconate => CO2 + 2-oxo-4-hexenoate | EC 4.1.1.77
10. rxn41525 | unnamed reaction | H2O + Acceptor + 2-oxo-4-hexenoate <=> 2-oxo-4-hydroxyhexanoate + Donor-H2
11. rxn42048 | unnamed reaction | 2 NADPH + 2 H+ + 4-Nitrotoluene => H2O + 2 NADP + 4-hydroxylaminotoluene

Classes: 4-Nitrotoluene Degradation; Nitrotoluene Degradation; Nitroaromatic Compound Degradation; Aromatic Compound Degradation; Degradation/Utilization/Assimilation